nicotine degradation III (VPP pathway) (MetaCyc pathway; reactions matched in BKMS-react)

1. (S)-nicotine + H2O + oxidized pseudoazurin = (S)-6-hydroxynicotine + reduced pseudoazurin + H+
   enzyme: nicotine dehydrogenase (EC 1.5.99.4)
   note: natural substrates, generic
   ids: MetaCyc NICOTINE-DEHYDROGENASE-RXN
2. 6-hydroxypseudooxynicotine + H2O + oxidized electron-transfer flavoprotein + H+ = 4-(6-hydroxy-pyridin-3-yl)-4-oxobutanal + methylamine + reduced electron-transfer flavoprotein
   enzyme:  (EC 1.5.8.M1)
   note: natural substrates, generic, protein
   ids: MetaCyc RXN-16529
3. (S)-6-hydroxynicotine + O2 = 5-(N-methyl-4,5-dihydro-1H-pyrrol-2-yl)pyridin-2-ol + H2O2
   enzyme: (S)-6-hydroxynicotine oxidase (EC 1.5.3.5); no enzyme assigned
   note: natural substrates
   ids: MetaCyc RXN-16526; BRENDA BR51483
4. 4-(6-hydroxy-pyridin-3-yl)-4-oxobutanal + NADP+ + H2O = 4-(6-hydroxypyridin-3-yl)-4-oxobutanoate + NADPH + H+
   enzyme:  (EC 1.2.1)
   note: natural substrates
   ids: MetaCyc RXN-16530
5. 5-(N-methyl-4,5-dihydro-1H-pyrrol-2-yl)pyridin-2-ol + H2O = 1-(6-hydroxypyridin-3-yl)-4-(methylamino)butan-1-one
   enzyme:  (EC SPONTANEOUS); (S)-6-hydroxynicotine oxidase (EC 1.5.3.5); (R)-6-hydroxynicotine oxidase (EC 1.5.3.6)
   note: natural substrates
   ids: MetaCyc RXN-16527; BRENDA BR51484
6. 4-(6-hydroxypyridin-3-yl)-4-oxobutanoate + 2 NADH + 2 H+ + O2 = 2,5-dihydroxypyridine + succinate semialdehyde + 2 NAD+ + H2O
   enzyme: 6-hydroxy-3-succinoylpyridine 3-monooxygenase (EC 1.14.13.163)
   note: natural substrates
   ids: MetaCyc RXN-13081; BRENDA BR49101
7. 2,5-dihydroxypyridine + O2 = N-formylmaleamic acid
   enzyme: 2,5-dihydroxypyridine 5,6-dioxygenase (EC 1.13.11.9)
   note: natural substrates
   ids: KEGG R09125; MetaCyc 1.13.11.9-RXN; SABIO-RK 15162; BRENDA BR37124
8. N-formylmaleamic acid + H2O = maleamate + formate
   enzyme: N-formylmaleamate deformylase (EC 3.5.1.106)
   note: natural substrates
   ids: KEGG R09126; MetaCyc RXN-11318; BRENDA BR49200
9. maleamate + H2O = maleate + NH3
   enzyme: maleamate amidohydrolase (EC 3.5.1.107)
   note: natural substrates
   ids: KEGG R03540; MetaCyc RXN-646; SABIO-RK 3324; BRENDA BR49201
10. Maleate = fumarate
   enzyme: maleate isomerase (EC 5.2.1.1)
   note: natural substrates
   ids: KEGG R01087; MetaCyc MALEATE-ISOMERASE-RXN; SABIO-RK 1349; BRENDA BR208
Gene names in square brackets are Swiss-Prot proteins with that EC number.